Regulon: T-box(Tyr) regulon
Species: Clostridium scindens ATCC 35704
Database: RegPrecise 3
Biological process: Amino acid metabolism
Effector: Tyr-tRNA
Regulator family: RF00230
Regulog: T-box(Tyr) - Clostridiaceae
Regulator type: RNA regulatory element
Size: 1 genes in 1 operons
Method: comparative genomics reconstruction; positions are relative to the first gene's start codon

Regulated operons:
Operon tyrS
  Element: AAAAGGCTATGAAAA... at -386 (score 89.6)
  tyrS (CLOSCI_01439): Tyrosyl-tRNA synthetase (EC 6.1.1.1) ## cluster 1
